Reaction: H(+) + NADPH + hentriaconta-3,6,9,12,19,22,25,28-octaene-16-one-15-oyl-CoA = NADP(+) + 16-hydroxy-hentriaconta-3,6,9,12,19,22,25,28-octaene-15-oyl-CoA
Mass and charge balanced.
Compounds:
- H(+) (MNXM1; mnx:PROTON), H, charge 1, SMILES [H+]
- NADPH (MNXM738702; chebi:57783), C21H26N7O17P3, charge -4, SMILES NC(=O)C1=CN([C@@H]2O[C@H](COP(=O)([O-])OP(=O)([O-])OC[C@H]3O[C@@H](N4C=NC5=C4N=CN=C5N)[C@H](OP(=O)([O-])[O-])[C@@H]3O)[C@@H](O)[C@H]2O)C=CC1
- hentriaconta-3,6,9,12,19,22,25,28-octaene-16-one-15-oyl-CoA (MNXM97328; seedM:cpd24240), C53H76N7O18P3S, charge -4, SMILES CC/C=C\C/C=C\C/C=C\C/C=C\CCC(=O)C(C/C=C\C/C=C\C/C=C\C/C=C\CC)C(=O)SCCNC(=O)CCNC(=O)[C@H](O)C(C)(C)COP(=O)([O-])OP(=O)([O-])OC[C@H]1O[C@@H](N2C=NC3=C(N)N=CN=C32)[C@H](O)[C@@H]1OP(=O)([O-])[O-]
- NADP(+) (MNXM5; chebi:58349), C21H25N7O17P3, charge -3, SMILES NC(=O)C1=CC=C[N+]([C@@H]2O[C@H](COP(=O)([O-])OP(=O)([O-])OC[C@H]3O[C@@H](N4C=NC5=C4N=CN=C5N)[C@H](OP(=O)([O-])[O-])[C@@H]3O)[C@@H](O)[C@H]2O)=C1
- 16-hydroxy-hentriaconta-3,6,9,12,19,22,25,28-octaene-15-oyl-CoA (MNXM97374; seedM:cpd24245), C53H78N7O18P3S, charge -4, SMILES CC/C=C\C/C=C\C/C=C\C/C=C\CCC(O)C(C/C=C\C/C=C\C/C=C\C/C=C\CC)C(=O)SCCNC(=O)CCNC(=O)[C@H](O)C(C)(C)COP(=O)([O-])OP(=O)([O-])OC[C@H]1O[C@@H](N2C=NC3=C(N)N=CN=C32)[C@H](O)[C@@H]1OP(=O)([O-])[O-]

The same reaction in each source database:
- ModelSEED: NADP + 16-hydroxy-hentriaconta-3,6,9,12,19,22,25,28-octaene-15-oyl-CoA = NADPH + H+ + hentriaconta-3,6,9,12,19,22,25,28-octaene-16-one-15-oyl-CoA

Names: hentriaconta-3,6,9,12,19,22,25,28-octaene-16-one-15-oyl-CoA reductase; RXN-13251.c
EC numbers: 1.1.1.-
Source identifiers: ModelSEED rxn23509
MetaNetX MNXR176639
